Decrease, Very low-density lipoprotein export capacity leads to Increase, Liver steatosis
Key event relationship 3216, AOP-Wiki
Upstream event: Decrease, Very low-density lipoprotein export capacity
Downstream event: Increase, Liver steatosis

Part of:
- AhR activation leading to hepatic steatosis (AOP 57)